Regulatory function of TIR8/SIGIRR in signaling
TIR8/SIGIRR is an Interleukin-1 Receptor/Toll Like Receptor Family Member with Regulatory Functions in Inflammation and Immunity. Federica Riva, et al. Front Immunol. 2012;3:322. PMC3482685, F2

Regulatory function of TIR8/SIGIRR in signaling. TIR8/SIGIRR is a receptor composed by a single extracellular Ig domain (amino acids 17–112), a transmembrane domain (amino acids 117–139); an intracellular conserved TIR domain (amino acids 166–305), and a 95 amino acid-long intracellular tail. Two conserved amino acid (Ser, Tyr in TIR domain) necessary for IL-1R-signaling are replaced in TIR8/SIGIRR (Cys 222, Leu 305) potentially leading to a non-conventional activation. TIR8/SIGIRR is an orphan receptor, but IL-36Ra has been proposed as a TIR8/SIGIRR ligand in glial cells. TIR8/SIGIRR inhibits ILR (IL-1RI, IL-18R, T1/ST2) and TLR (TLR2, TLR3, TLR4, TLR5, TLR7/8, TLR9, and possibly others) signaling and NF-κB activation. In T cells and epithelial cells, TIR8/SIGIRR inhibits IL-1-dependent activation of the Akt-mTOR pathway and of JNK.

Possible Homo sapiens genes, matched automatically to the figure's text: SIGIRR, TLR4, TLR9, TLR3, TLR2, TLR5, TLR7, MYD88, MTOR, CCND1
